L-homocysteine biosynthesis in Mycobacterium tuberculosis (strain ATCC 25618 / H37Rv)

Class: Amino-acid biosynthesis

Sub-pathway: L-homocysteine from S-adenosyl-L-homocysteine
Step 1 of 1: Adenosylhomocysteinase, gene ahcY (Rv3248c), UniProt P9WGV3, EC 3.13.2.1
  S-adenosyl-L-homocysteine + H2O = L-homocysteine + adenosine [RHEA:21708]
  Cofactors: NAD(+)
  Location: Cytoplasm
  Evidence for the pathway: by sequence model
